Progressive myoclonic epilepsy
KEGG disease H00810
Category: Nervous system disease

Progressive myoclonic epilepsy (EPM) is a syndrome complex characterized by progressive myoclonus, cognitive impairment, ataxia, and other neurologic deficits. PME is a disease that afflicts previously normal children with ever-worsening and soon-intractable myoclonus and epilepsy, usually associated with neurodegeneration, and eventual dementia and early death. PME include Lafora disease, Unverricht-Lundborg disease, the neuronal ceroid lipofuscinoses, type I sialidosis (cherry-red spot myoclonus), Dentatorubro-pallidoluysian atrophy (DRPLA), and type III Gaucher disease. Almost all the autosomal recessively inherited PMEs are lysosomal diseases, with the exception of Lafora disease in which neither the accumulating material nor the gene products are in lysosomes. PME also occurs in various forms of mitochondrial encephalomyopathies, especially in myoclonic epilepsy with ragged-red fibers (MERRF).

## Genes
  (EPM1A) CSTB (cystatin B)
  (EPM1B) PRICKLE1 (prickle planar cell polarity protein 1)
  (EPM2A) EPM2A (EPM2A glucan phosphatase, laforin)
  (EPM2B) NHLRC1 (NHL repeat containing E3 ubiquitin protein ligase 1)
  (EPM3) KCTD7 (potassium channel tetramerization domain containing 7)
  (EPM4) SCARB2 (scavenger receptor class B member 2)
  (EPM6) GOSR2 (golgi SNAP receptor complex member 2)
  (EPM7) KCNC1 (potassium voltage-gated channel subfamily C member 1)
  (EPM8) CERS1 (ceramide synthase 1)
  (EPM9) LMNB2 (lamin B2)
  (EPM10) PRDM8 (PR/SET domain 8)
  (EPM11) SEMA6B (semaphorin 6B)
  (EPM12) SLC7A6OS (solute carrier family 7 member 6 opposite strand)

## Pathways
  Cytoskeleton in muscle cells (hsa04820)
  Wnt signaling pathway (hsa04310)

## Networks
  Autophagy (nt06532)
  Cytoskeleton in muscle cells (nt06539)

## Subgroups
  Lafora disease (EPM2)
  Unverricht-Lundborg disease (EPM1)
  Neuronal ceroid lipofuscinoses (EPM3)
  Type I sialidosis
  Dentatorubro-pallidoluysian atrophy
  Type III Gaucher disease
  Myoclonic epilepsy with ragged-red fibers

## Classification
  Human diseases in ICD-11 classification > 08 Diseases of the nervous system > Epilepsy or seizures > 8A61  Genetic or presumed genetic syndromes primarily expressed as epilepsy
  Pathway-based classification of diseases > Cellular process > nt06532  Autophagy
  Pathway-based classification of diseases > Cellular process > nt06539  Cytoskeleton in muscle cells

## Cross-references
  ICD-11: 8A61.41
  MeSH: D020191 C580388
  OMIM: 612437 254780 254900 614018 616187 616230 616540 616640 618876 619191

## References
  Satishchandra P and Sinha S. Progressive myoclonic epilepsy. Neurol India 58:514-22 (2010) doi:10.4103/0028-3886.68660
  Ramachandran N et al. The autosomal recessively inherited progressive myoclonus epilepsies and their genes. Epilepsia 50 Suppl 5:29-36 (2009) doi:10.1111/j.1528-1167.2009.02117.x
  Fox MH and Bassuk AG. PRICKLE1-Related Progressive Myoclonus Epilepsy with Ataxia GeneReviews (1993)
  Pennacchio LA et al. Mutations in the gene encoding cystatin B in progressive myoclonus epilepsy (EPM1) Science 271:1731-4 (1996) PMID:8596935 [EPM1A]
  Bassuk AG et al. A homozygous mutation in human PRICKLE1 causes an autosomal-recessive progressive myoclonus epilepsy-ataxia syndrome. Am J Hum Genet 83:572-81 (2008) PMID:18976727 [EPM1B]
  Minassian BA et al. Mutations in a gene encoding a novel protein tyrosine phosphatase cause progressive myoclonus epilepsy. Nat Genet 20:171-4 (1998) PMID:9771710 [EPM2A]
  Chan EM et al. Mutations in NHLRC1 cause progressive myoclonus epilepsy. Nat Genet 35:125-7 (2003) PMID:12958597 [EPM2B]
  Azizieh R et al. Progressive myoclonic epilepsy-associated gene KCTD7 is a regulator of potassium conductance in neurons. Mol Neurobiol 44:111-21 (2011) PMID:21710140 [EPM3]
  Berkovic SF et al. Array-based gene discovery with three unrelated subjects shows SCARB2/LIMP-2 deficiency causes myoclonus epilepsy and glomerulosclerosis. Am J Hum Genet 82:673-84 (2008) PMID:18308289 [EPM4]
  Corbett MA et al. A mutation in the Golgi Qb-SNARE gene GOSR2 causes progressive myoclonus epilepsy with early ataxia. Am J Hum Genet 88:657-63 (2011) PMID:21549339 [EPM6]
  Muona M et al. A recurrent de novo mutation in KCNC1 causes progressive myoclonus epilepsy. Nat Genet 47:39-46 (2015) PMID:25401298 [EPM7]
  Ferlazzo E et al. Description of a family with a novel progressive myoclonus epilepsy and cognitive impairment. Mov Disord 24:1016-22 (2009) PMID:19243074 [EPM8]
  Damiano JA et al. Mutation of the nuclear lamin gene LMNB2 in progressive myoclonus epilepsy with early ataxia. Hum Mol Genet 24:4483-90 (2015) PMID:25954030 [EPM9]
  Turnbull J et al. Early-onset Lafora body disease. Brain 135:2684-98 (2012) PMID:22961547 [EPM10]
  Hamanaka K et al. De Novo Truncating Variants in the Last Exon of SEMA6B Cause Progressive Myoclonic Epilepsy. Am J Hum Genet 106:549-558 (2020) PMID:32169168 [EPM11]
  Mazzola L et al. Progressive Myoclonus Epilepsy Caused by a Homozygous Splicing Variant of SLC7A6OS. Ann Neurol 89:402-407 (2021) PMID:33085104 [EPM12]
